Drug: Dichloralphenazone (USP)
KEGG drug D03785

Properties
Formula: (C2H3Cl3O2)2. C11H12N2O
Exact mass: 515.9347
Mol weight: 519.02

Efficacy
Sedative-hypnotic

Interactions
DDI search

Classification
Anatomical Therapeutic Chemical (ATC) classification > N NERVOUS SYSTEM > N05 PSYCHOLEPTICS > N05C HYPNOTICS AND SEDATIVES > N05CC Aldehydes and derivatives > N05CC04 Dichloralphenazone

Comment
Aldehyde derivative, Chloral derivative
Component of Isocom (TN)
ATC code: N05CC04

Cross-references
CAS: 480-30-8
PubChem: 17397873
LigandBox: D03785
NIKKAJI: J448.977B
